Acetylcysteine (part 13 of 23)
Homo sapiens, Comparative Toxicogenomics Database, MeSH D000111

- Acetylcysteine inhibits the reaction [bisphenol A results in increased apoptotic process], in Insulin-Secreting Cells, Cell Line, Transformed (PMID 35461094, 35563431)
- Acetylcysteine inhibits the reaction [[Bortezomib co-treated with Vorinostat] results in increased apoptotic process], in Lung, Cell Line, Tumor (PMID 15514602)
- Acetylcysteine inhibits the reaction [[Bortezomib co-treated with Vorinostat] results in increased apoptotic process], in Hepatocytes, Cell Line, Tumor (PMID 17351739)
- Acetylcysteine inhibits the reaction [Bortezomib promotes the reaction [romidepsin results in increased apoptotic process]], in Colon, Cell Line, Tumor (PMID 15173094)
- Acetylcysteine inhibits the reaction [Bortezomib promotes the reaction [romidepsin results in increased apoptotic process]], in Stomach, Cell Line, Tumor (PMID 15173094)
- Acetylcysteine inhibits the reaction [BTG2 promotes the reaction [Doxorubicin results in increased apoptotic process]], in HeLa Cells (PMID 18840609)
- Acetylcysteine inhibits the reaction [butein results in increased apoptotic process], in Bone and Bones, Cell Line, Tumor (PMID 35130734)
- Acetylcysteine inhibits the reaction [Buthionine Sulfoximine promotes the reaction [Arsenic Trioxide results in increased apoptotic process]], in Lymphoid Tissue, Cell Line, Tumor (PMID 20408844)
- Acetylcysteine inhibits the reaction [Butylated Hydroxytoluene results in increased apoptotic process], in U937 Cells (PMID 10490238)
- Acetylcysteine inhibits the reaction [[Cadmium Chloride results in increased abundance of Cadmium] which results in increased apoptotic process], in Hep G2 Cells (PMID 37300854)
- Acetylcysteine inhibits the reaction [Cadmium Chloride results in increased apoptotic process], in Kidney Tubules, Proximal, Cell Line (PMID 25980575)
- Acetylcysteine inhibits the reaction [Capsaicin results in increased apoptotic process], in Prostate, Cell Line, Tumor (PMID 17828457)
- Acetylcysteine inhibits the reaction [Capsaicin results in increased apoptotic process], in Pancreas, Cell Line, Tumor (PMID 19002586)
- Acetylcysteine inhibits the reaction [catechol results in increased apoptotic process], in K562 Cells (PMID 23776099)
- Acetylcysteine inhibits the reaction [chloropicrin results in increased apoptotic process], in Lung, Epithelial Cells, Cell Line, Tumor (PMID 24548678)
- Acetylcysteine inhibits the reaction [Chloroquine promotes the reaction [dactolisib results in increased apoptotic process]], in Brain, Cell Line, Tumor (PMID 23151917)
- Acetylcysteine inhibits the reaction [chromium hexavalent ion results in increased apoptotic process], in Liver, Cell Line (PMID 22858589)
- Acetylcysteine inhibits the reaction [ciglitazone results in increased apoptotic process], in Neuroglia, Cell Line, Tumor (PMID 17940898)
- Acetylcysteine inhibits the reaction [[Cisplatin co-treated with Berberine] results in increased apoptotic process], in Lung, Cell Line, Tumor (PMID 36070022)
- Acetylcysteine inhibits the reaction [[Cisplatin co-treated with FASLG protein] results in increased apoptotic process], in Epithelium, Cell Line, Tumor (PMID 17574045)
- Acetylcysteine inhibits the reaction [Cisplatin promotes the reaction [Arsenic Trioxide results in increased apoptotic process]], in Blood, Cell Line, Tumor (PMID 29944906)
- Acetylcysteine inhibits the reaction [Cisplatin promotes the reaction [Arsenic Trioxide results in increased apoptotic process]], in K562 Cells (PMID 29944906)
- Acetylcysteine inhibits the reaction [Cisplatin results in increased apoptotic process], in Blood Cells, HL-60 Cells (PMID 10353256)
- Acetylcysteine inhibits the reaction [Cisplatin results in increased apoptotic process], in Lung, Cell Line, Tumor (PMID 15496615)
- Acetylcysteine inhibits the reaction [Cisplatin results in increased apoptotic process], in Mesangial Cells, Cells, Cultured (PMID 29962303)
- Acetylcysteine inhibits the reaction [crocin results in increased apoptotic process], in Thyroid Gland, Cell Line, Tumor (PMID 35085590)
- Acetylcysteine inhibits the reaction [cyanoginosin LR results in increased apoptotic process], in HEK293 Cells (PMID 17369605)
- Acetylcysteine inhibits the reaction [Cytarabine results in increased apoptotic process], in Blood Cells, HL-60 Cells (PMID 10353256)
- Acetylcysteine inhibits the reaction [Cytochalasin B results in increased apoptotic process], in Breast, Cell Line, Tumor (PMID 27640744)
- Acetylcysteine inhibits the reaction [Dactinomycin results in increased apoptotic process], in Blood Cells, HL-60 Cells (PMID 10353256)
- Acetylcysteine inhibits the reaction [dactolisib promotes the reaction [Chloroquine results in increased apoptotic process]], in Brain, Cell Line, Tumor (PMID 23151917)
- Acetylcysteine inhibits the reaction [dactolisib results in increased apoptotic process], in Brain, Cell Line, Tumor (PMID 23151917)
- Acetylcysteine inhibits the reaction [Daunorubicin results in increased apoptotic process], in Blood Cells, HL-60 Cells (PMID 10353256)
- Acetylcysteine inhibits the reaction [DDT results in increased apoptotic process], in Leukocytes, Mononuclear (PMID 15820723)
- Acetylcysteine inhibits the reaction [decabromobiphenyl ether results in increased apoptotic process], in Embryonic Stem Cells, Cell Line (PMID 26206603)
- Acetylcysteine inhibits the reaction [diallyl disulfide results in increased apoptotic process], in Intestine, Large, Cell Line, Tumor (PMID 19202565)
- Acetylcysteine inhibits the reaction [diallyl trisulfide results in increased apoptotic process], in U937 Cells (PMID 22578287)
- Acetylcysteine inhibits the reaction [[diallyl trisulfide results in increased susceptibility to TNFSF10 protein] which results in increased apoptotic process], in Neuroglia, Cell Line, Tumor (PMID 28571773)
- Acetylcysteine inhibits the reaction [Dichlorodiphenyldichloroethane results in increased apoptotic process], in Leukocytes, Mononuclear (PMID 15820723)
- Acetylcysteine inhibits the reaction [Dichlorodiphenyl Dichloroethylene results in increased apoptotic process], in Leukocytes, Mononuclear (PMID 15820723)
- Acetylcysteine inhibits the reaction [diepoxybutane results in increased apoptotic process], in Lymphocytes, Cell Line (PMID 17693053)
- Acetylcysteine inhibits the reaction [dihydroceramide metabolite results in increased apoptotic process], in Endothelial Cells (PMID 17586710)
- Acetylcysteine inhibits the reaction [discretamine results in increased apoptotic process], in Colon, Cell Line, Tumor (PMID 32590070)
- Acetylcysteine inhibits the reaction [discretamine results in increased apoptotic process], in HT29 Cells (PMID 32590070)
- Acetylcysteine inhibits the reaction [Disulfiram results in increased apoptotic process], in Melanocytes, Cell Line, Tumor (PMID 12467214)
- Acetylcysteine inhibits the reaction [Doxorubicin results in increased apoptotic process], in HeLa Cells (PMID 18840609)
- Acetylcysteine inhibits the reaction [Doxorubicin results in increased apoptotic process], in Breast, Cell Line, Tumor (PMID 11502879)
- Acetylcysteine inhibits the reaction [[Doxorubicin results in increased apoptotic process] which results in increased abundance of Hydrogen Peroxide], in HeLa Cells (PMID 18840609)
- Acetylcysteine inhibits the reaction [elesclomol results in increased apoptotic process], in T-Lymphocytes, Cell Line, Tumor (PMID 18723479)
- Acetylcysteine inhibits the reaction [Emodin promotes the reaction [Arsenic Trioxide results in increased apoptotic process]], in HeLa Cells (PMID 14729614)
- Acetylcysteine inhibits the reaction [entinostat promotes the reaction [3-(4-methylphenylsulfonyl)-2-propenenitrile results in decreased apoptotic process]], in U937 Cells (PMID 15964800)
- Acetylcysteine inhibits the reaction [esculetin results in increased apoptotic process], in Stomach, Cell Line, Tumor (PMID 26388407)
- Acetylcysteine inhibits the reaction [farrerol results in increased apoptotic process], in Lung, Cell Line, Tumor (PMID 35833306)
- Acetylcysteine inhibits the reaction [farrerol results in increased apoptotic process], in A549 Cells (PMID 35833306)
- Acetylcysteine inhibits the reaction [FAS protein affects apoptotic process], in Cells, Cultured, Neutrophils (PMID 9166861)
- Acetylcysteine inhibits the reaction [Fenretinide results in increased apoptotic process], in HL-60 Cells (PMID 7811993)
- Acetylcysteine inhibits the reaction [Fingolimod Hydrochloride results in increased apoptotic process], in Brain, Cell Line, Tumor (PMID 25939952)
- Acetylcysteine inhibits the reaction [fosbretabulin analog results in increased apoptotic process], in A549 Cells (PMID 35122754)
- Acetylcysteine inhibits the reaction [FV-429 compound results in increased apoptotic process], in Prostate, Cell Line, Tumor (PMID 32619556)
- Acetylcysteine inhibits the reaction [Gallic Acid results in increased apoptotic process], in Brain, Cell Line, Tumor (PMID 27060209)
- Acetylcysteine inhibits the reaction [ganoderic acid analog results in increased apoptotic process], in HeLa Cells (PMID 26282491)
- Acetylcysteine inhibits the reaction [ganoderic acid T analog results in increased apoptotic process], in HeLa Cells (PMID 26282491)
- Acetylcysteine inhibits the reaction [ganoderic acid T results in increased apoptotic process], in HeLa Cells (PMID 26282491)
- Acetylcysteine inhibits the reaction [Hemocyanins results in increased apoptotic process], in HeLa Cells (PMID 33630204)
- Acetylcysteine inhibits the reaction [Homocysteine promotes the reaction [APP protein modified form results in increased apoptotic process]], in Neurons, Cell Line, Tumor (PMID 11461960)
- Acetylcysteine inhibits the reaction [Homocysteine results in increased apoptotic process], in Umbilical Veins, Endothelial Cells (PMID 19767766)
- Acetylcysteine inhibits the reaction [[Hydrogen Peroxide co-treated with FASLG protein] results in increased apoptotic process], in Epithelium, Cell Line, Tumor (PMID 17574045)
- Acetylcysteine inhibits the reaction [Hydrogen Peroxide promotes the reaction [4-hydroxy-2-nonenal results in increased apoptotic process]], in Bone Marrow, Cell Line, Tumor (PMID 12684028)
- Acetylcysteine inhibits the reaction [Hydrogen Peroxide promotes the reaction [Nitroprusside results in increased apoptotic process]], in Cell Line, Tumor (PMID 20674559)
- Acetylcysteine inhibits the reaction [Hydrogen Peroxide results in increased apoptotic process], in Ovary, Cell Line, Tumor (PMID 8853906)
- Acetylcysteine inhibits the reaction [Hydrogen Peroxide results in increased apoptotic process], in Umbilical Cord, Blood, Mesenchymal Stem Cells (PMID 31313457)
- Acetylcysteine inhibits the reaction [hydroquinone results in increased apoptotic process], in K562 Cells (PMID 23776099)
- Acetylcysteine inhibits the reaction [hydroquinone results in increased apoptotic process], in Spleen, Lymphocytes, Cell Line (PMID 37148176)
- Acetylcysteine inhibits the reaction [hydroxyhydroquinone results in increased apoptotic process], in K562 Cells (PMID 23776099)
- Acetylcysteine inhibits the reaction [IL5 results in decreased apoptotic process], in Eosinophils, Cells, Cultured (PMID 17504796)
- Acetylcysteine inhibits the reaction [indole-3-carbinol results in increased apoptotic process], in Lung, Cell Line, Tumor (PMID 33118390)
- Acetylcysteine inhibits the reaction [[isoliensinine results in increased susceptibility to Paclitaxel] which results in increased apoptotic process], in Intestine, Large, Cell Line, Tumor (PMID 37424111)
- Acetylcysteine inhibits the reaction [Isotretinoin promotes the reaction [LAQ824 results in increased apoptotic process]], in Skin, Cell Line, Tumor (PMID 17237267)
- Acetylcysteine inhibits the reaction [JAI-51 results in increased apoptotic process], in Brain, Cell Line, Tumor (PMID 24134853)
- Acetylcysteine inhibits the reaction [lactucin results in increased apoptotic process], in Kidney, Cell Line, Tumor (PMID 34302634)
- Acetylcysteine inhibits the reaction [Levamisole results in increased apoptotic process], in Endothelial Cells, Cells, Cultured (PMID 11139434)
- Acetylcysteine inhibits the reaction [Lipopolysaccharides results in increased apoptotic process], in Chondrocytes, Cell Line, Transformed (PMID 34791735)
- Acetylcysteine inhibits the reaction [LL202 flavonoid results in increased apoptotic process], in MCF-7 Cells (PMID 24752227)
- Acetylcysteine inhibits the reaction [Malathion results in increased apoptotic process], in Cells, Cultured, Leukocytes, Mononuclear (PMID 19607909)
- Acetylcysteine inhibits the reaction [Malathion results in increased apoptotic process], in Astrocytes, Cells, Cultured (PMID 30769050)
- Acetylcysteine inhibits the reaction [manumycin results in increased apoptotic process], in Neuroglia, Cell Line, Tumor (PMID 19409983)
- Acetylcysteine inhibits the reaction [Mimosine results in increased apoptotic process], in U937 Cells (PMID 18058236)
- Acetylcysteine inhibits the reaction [morusin results in increased apoptotic process], in A549 Cells (PMID 33035517)
- Acetylcysteine inhibits the reaction [morusin results in increased apoptotic process], in Lung, Cell Line, Tumor (PMID 33035517)
- Acetylcysteine inhibits the reaction [NCX 4040 results in increased apoptotic process], in Colon, Cell Line, Tumor (PMID 16282376)
- Acetylcysteine inhibits the reaction [[nickel chloride results in increased abundance of Nickel] which results in increased apoptotic process], in Bronchi, Epithelial Cells, Cell Line (PMID 31943712)
- Acetylcysteine inhibits the reaction [Niclosamide results in increased apoptotic process], in HL-60 Cells (PMID 20215516)
- Acetylcysteine inhibits the reaction [[Niclosamide results in increased cellular response to ionizing radiation] which results in increased apoptotic process], in Lung, Cell Line, Tumor (PMID 24750999)
- Acetylcysteine inhibits the reaction [N-methylisoindigotin results in increased apoptotic process], in Pancreas, Cell Line, Tumor (PMID 26887594)
- Acetylcysteine inhibits the reaction [ON 01910 results in increased apoptotic process], in B-Lymphocytes, Tumor Cells, Cultured (PMID 22351695)
- Acetylcysteine inhibits the reaction [Organometallic Compounds results in increased apoptotic process], in HL-60 Cells (PMID 18760261)
- Acetylcysteine inhibits the reaction [ovatodiolide results in increased apoptotic process], in K562 Cells (PMID 38000454)
- Acetylcysteine inhibits the reaction [Oxygen deficiency results in increased apoptotic process], in Human Umbilical Vein Endothelial Cells (PMID 26906511)
- Acetylcysteine inhibits the reaction [Paraquat results in increased apoptotic process], in A549 Cells (PMID 33592258)
- Acetylcysteine inhibits the reaction [Particulate Matter results in increased apoptotic process], in Neurons, Cell Line, Tumor (PMID 28153600)
- Acetylcysteine inhibits the reaction [[Pemetrexed co-treated with Cisplatin] promotes the reaction [Valproic Acid results in increased apoptotic process]], in Epithelium, Cell Line, Tumor (PMID 19351772)
- Acetylcysteine inhibits the reaction [[Pemetrexed co-treated with Cisplatin] promotes the reaction [Vorinostat results in increased apoptotic process]], in Epithelium, Cell Line, Tumor (PMID 19351772)
- Acetylcysteine inhibits the reaction [[Pemetrexed co-treated with Cisplatin] results in increased apoptotic process], in Epithelium, Cell Line, Tumor (PMID 19351772)
- Acetylcysteine inhibits the reaction [pendulone results in increased apoptotic process], in Lung, Cell Line, Tumor (PMID 35288263)
- Acetylcysteine inhibits the reaction [perfluorooctane sulfonic acid results in increased apoptotic process], in A549 Cells (PMID 22976841)
- Acetylcysteine inhibits the reaction [perfosfamide results in increased apoptotic process], in T-Lymphocytes (PMID 18034189)
- Acetylcysteine inhibits the reaction [perfosfamide results in increased apoptotic process], in Adipocytes, Cell Line (PMID 18034189)
- Acetylcysteine inhibits the reaction [[perfosfamide results in increased apoptotic process] which results in increased expression of TP53], in T-Lymphocytes (PMID 18034189)
- Acetylcysteine inhibits the reaction [Phenol results in increased apoptotic process], in K562 Cells (PMID 23776099)
- Acetylcysteine inhibits the reaction [Phosphamidon results in increased apoptotic process], in Leukocytes, Mononuclear (PMID 20979154)
- Acetylcysteine inhibits the reaction [Plant Extracts results in increased apoptotic process], in Intestines, Epithelial Cells, Cell Line (PMID 19735176)
- Acetylcysteine inhibits the reaction [Plant Extracts results in increased apoptotic process], in Tongue, Cell Line, Tumor (PMID 31157515)
- Acetylcysteine inhibits the reaction [Plant Extracts results in increased apoptotic process], in Gingiva, Cell Line, Tumor (PMID 31157515)
- Acetylcysteine inhibits the reaction [Poly I-C promotes the reaction [Arsenic Trioxide results in increased apoptotic process]], in Hepatocytes, Cell Line, Tumor (PMID 21418039)
- Acetylcysteine inhibits the reaction [Propofol results in increased apoptotic process], in Brain, Cell Line, Tumor (PMID 28804952)
- Acetylcysteine inhibits the reaction [Pyrogallol results in increased apoptotic process], in HeLa Cells (PMID 18506365)
- Acetylcysteine inhibits the reaction [remdesivir results in increased apoptotic process], in Ovary, Cell Line, Tumor (PMID 35417658)
- Acetylcysteine inhibits the reaction [Resveratrol promotes the reaction [Arsenic Trioxide results in increased apoptotic process]], in Lung, Cell Line, Tumor (PMID 26772155)
- Acetylcysteine inhibits the reaction [Resveratrol promotes the reaction [Temozolomide results in increased apoptotic process]], in Brain, Cell Line, Tumor (PMID 22530672)
- Acetylcysteine inhibits the reaction [Resveratrol results in increased apoptotic process], in Lung, Cell Line, Tumor (PMID 26772155)
- Acetylcysteine inhibits the reaction [Rotenone results in increased apoptotic process], in HL-60 Cells (PMID 12496265)
- Acetylcysteine inhibits the reaction [Rotenone results in increased apoptotic process], in Brain, Cell Line, Tumor (PMID 15120578)
- Acetylcysteine inhibits the reaction [S-dimethylaminoarsino-thiosuccinic acid analog results in increased apoptotic process], in HL-60 Cells (PMID 19468689)
- Acetylcysteine inhibits the reaction [Selenomethionine results in increased apoptotic process], in Lung, Cell Line, Tumor (PMID 20680277)
- Acetylcysteine inhibits the reaction [semilicoisoflavone B results in increased apoptotic process], in Mouth, Cell Line, Tumor (PMID 36901935)
- Acetylcysteine inhibits the reaction [shikonin results in increased apoptotic process], in Stomach, Cell Line, Tumor (PMID 24463199)
- Acetylcysteine inhibits the reaction [[shogaol co-treated with TNFSF10 protein] results in increased apoptotic process], in Kidney, Cell Line, Tumor (PMID 25619640)
- Acetylcysteine inhibits the reaction [Simvastatin results in increased apoptotic process], in Lung, Muscle, Smooth, Cells, Cultured (PMID 20045437)
- Acetylcysteine inhibits the reaction [Simvastatin results in increased apoptotic process], in Lung, Fibroblasts, Cells, Cultured (PMID 20045437)
- Acetylcysteine inhibits the reaction [sinularin results in increased apoptotic process], in Gingiva, Cell Line, Tumor (PMID 28548367)
- Acetylcysteine inhibits the reaction [Soot analog results in increased apoptotic process], in A549 Cells (PMID 30240709)
- Acetylcysteine inhibits the reaction [Spermine results in increased apoptotic process], in Blood, Leukocytes, Mononuclear, Cells, Cultured (PMID 16151648)
- Acetylcysteine inhibits the reaction [spiruchostatin A results in increased apoptotic process], in U937 Cells (PMID 25078973)
- Acetylcysteine inhibits the reaction [spiruchostatin B results in increased apoptotic process], in U937 Cells (PMID 25078973)
- Acetylcysteine inhibits the reaction [sulforaphane results in increased apoptotic process], in Prostate, Cell Line, Tumor (PMID 16201852)
- Acetylcysteine inhibits the reaction [tert-Butylhydroperoxide results in increased apoptotic process], in Retina, Neuroglia, Cell Line, Transformed (PMID 29111459)
- Acetylcysteine inhibits the reaction [Tetradecanoylphorbol Acetate promotes the reaction [Arsenic Trioxide results in increased apoptotic process]], in HL-60 Cells (PMID 14610070)
- Acetylcysteine inhibits the reaction [tetrandrine results in increased apoptotic process], in Mouth, Cell Line, Tumor (PMID 26822499)
- Acetylcysteine inhibits the reaction [TGFB1 results in increased apoptotic process], in Ovary, Cell Line, Tumor (PMID 8853906)
- Acetylcysteine inhibits the reaction [[TGFB1 results in increased apoptotic process] which results in increased expression of FOS], in Ovary, Cell Line, Tumor (PMID 8853906)
- Acetylcysteine inhibits the reaction [[TGFB1 results in increased apoptotic process] which results in increased expression of JUN], in Ovary, Cell Line, Tumor (PMID 8853906)
- Acetylcysteine inhibits the reaction [thymoquinone results in increased apoptotic process], in Melanocytes, Cell Line, Tumor (PMID 34627931)
- Acetylcysteine inhibits the reaction [TNF results in decreased apoptotic process], in Eosinophils, Cells, Cultured (PMID 17504796)
- Acetylcysteine inhibits the reaction [TNF results in increased apoptotic process], in Endothelial Cells, Cell Line (PMID 17026986)
- Acetylcysteine inhibits the reaction [[TNFSF10 protein co-treated with Quercetin] results in increased apoptotic process], in Ovary, Cell Line, Tumor (PMID 24612139)
- Acetylcysteine inhibits the reaction [Tobacco Smoke Pollution analog results in increased apoptotic process], in Retina, Epithelial Cells, Cell Line (PMID 25568320)
- Acetylcysteine inhibits the reaction [tomentosin results in increased apoptotic process], in Bone and Bones, Cell Line, Tumor (PMID 30917517)
- Acetylcysteine inhibits the reaction [Tosylphenylalanyl Chloromethyl Ketone results in increased apoptotic process], in Jurkat Cells (PMID 10381628)
- Acetylcysteine inhibits the reaction [Tosylphenylalanyl Chloromethyl Ketone results in increased apoptotic process], in B-Lymphocytes, Cell Line, Transformed (PMID 19679660)
- Acetylcysteine inhibits the reaction [Tretinoin results in increased apoptotic process], in Lymphoid Tissue, Cell Line, Tumor (PMID 20507312)
- Acetylcysteine inhibits the reaction [tubocapsenolide A results in increased apoptotic process], in Breast, Cell Line, Tumor (PMID 18442981)
- Acetylcysteine inhibits the reaction [Ursodeoxycholic Acid results in increased apoptotic process], in Stomach, Cell Line, Tumor (PMID 21362627)
- Acetylcysteine inhibits the reaction [Valproic Acid promotes the reaction [Cladribine results in increased apoptotic process]], in B-Lymphocytes, Tumor Cells, Cultured (PMID 19006566)
- Acetylcysteine inhibits the reaction [Valproic Acid promotes the reaction [fludarabine results in increased apoptotic process]], in B-Lymphocytes, Tumor Cells, Cultured (PMID 19006566)
- Acetylcysteine inhibits the reaction [Valproic Acid promotes the reaction [[Pemetrexed co-treated with Cisplatin] results in increased apoptotic process]], in Epithelium, Cell Line, Tumor (PMID 19351772)
- Acetylcysteine inhibits the reaction [Valproic Acid results in increased apoptotic process], in B-Lymphocytes, Tumor Cells, Cultured (PMID 19006566)
- Acetylcysteine inhibits the reaction [Vitamin K 2 promotes the reaction [Arsenic Trioxide results in increased apoptotic process]], in HL-60 Cells (PMID 24273890)
- Acetylcysteine inhibits the reaction [[Vorinostat co-treated with Bortezomib] results in increased apoptotic process], in B-Lymphocytes, Cell Line, Tumor (PMID 18005386)
- Acetylcysteine inhibits the reaction [Vorinostat promotes the reaction [3-(4-methylphenylsulfonyl)-2-propenenitrile results in decreased apoptotic process]], in U937 Cells (PMID 15964800)
- Acetylcysteine inhibits the reaction [Vorinostat promotes the reaction [[Pemetrexed co-treated with Cisplatin] results in increased apoptotic process]], in Epithelium, Cell Line, Tumor (PMID 19351772)
- Acetylcysteine inhibits the reaction [withaferin A results in increased apoptotic process], in MCF-7 Cells (PMID 24019090)
- Acetylcysteine inhibits the reaction [WZ35 compound results in increased apoptotic process], in Stomach, Cell Line, Tumor (PMID 31958483)
- Acetylcysteine inhibits the reaction [xanthohumol results in increased apoptotic process], in HL-60 Cells (PMID 31629901)
- Acetylcysteine promotes the reaction [4(2'-aminoethyl)amino-1,8-dimethylimidazo(1,2-a)quinoxaline results in increased apoptotic process], in Skin, Cell Line, Tumor (PMID 17395010)
- Acetylcysteine promotes the reaction [alpha-Tocopherol inhibits the reaction [APP results in increased apoptotic process]], in Bone Marrow, Cell Line, Tumor (PMID 12684028)
- Acetylcysteine promotes the reaction [alpha-Tocopherol inhibits the reaction [Hydrogen Peroxide promotes the reaction [4-hydroxy-2-nonenal results in increased apoptotic process]]], in Bone Marrow, Cell Line, Tumor (PMID 12684028)
- Acetylcysteine promotes the reaction [CSF2 results in decreased apoptotic process], in Eosinophils, Cells, Cultured (PMID 17504796)
- Acetylcysteine promotes the reaction [Sodium Selenite results in increased apoptotic process], in Bone Marrow, Myeloid Cells, Cell Line, Tumor (PMID 12513784)
- Acetylcysteine promotes the reaction [[TNFSF10 protein results in increased susceptibility to Apigenin] which results in increased apoptotic process], in Liver, Cell Line, Tumor (PMID 29247770)
- Acetylcysteine results in decreased apoptotic process, in Testis (PMID 11786414)
- Acetylcysteine results in decreased apoptotic process, in U937 Cells (PMID 7687566)
- Acetylcysteine results in decreased apoptotic process, in Testis, Germ Cells (PMID 9661638)
- Acetylcysteine results in decreased apoptotic process, in Heart Ventricles, Muscle Cells (PMID 15224028)
- Acetylcysteine results in decreased apoptotic process, in Eosinophils, Cells, Cultured (PMID 17504796)
- [Acetylcysteine results in decreased cellular response to X-ray] which results in decreased apoptotic process, in Neurons, Cell Line, Tumor (PMID 36796651)
- Acetylcysteine results in increased apoptotic process, in Colon, Tumor Cells, Cultured (PMID 9359698)
- Acetylcysteine results in increased apoptotic process, in HeLa Cells (PMID 19722195)
- Acetylcysteine results in increased apoptotic process, in Jurkat Cells (PMID 12517793)
- Acetylcysteine results in increased apoptotic process, in Pancreas, Cell Line, Tumor (PMID 15375156)
- Acetylcysteine results in increased apoptotic process, in Lung, Cell Line, Tumor (PMID 15375156)
- Acetylcysteine results in increased apoptotic process, in Skin, Cell Line, Tumor (PMID 17395010)
- [Acetylcysteine results in increased susceptibility to 8-((4-chlorophenyl)thio)cyclic-3',5'-AMP] which results in increased apoptotic process, in Blood, Cell Line, Tumor (PMID 38042493)
- BCL2 inhibits the reaction [Acetylcysteine results in increased apoptotic process], in Skin, Cell Line, Tumor (PMID 17395010)
- benzoylcarbonyl-aspartyl-glutamyl-valyl-aspartyl-fluoromethyl ketone inhibits the reaction [[Glucose deficiency co-treated with Acetylcysteine] results in increased apoptotic process], in Lung, Cell Line, Tumor (PMID 17309078)
- benzyloxycarbonyl-leucyl-glutamyl-histidyl-aspartic acid fluoromethyl ketone inhibits the reaction [[Glucose deficiency co-treated with Acetylcysteine] results in increased apoptotic process], in Lung, Cell Line, Tumor (PMID 17309078)
- DDIT3 protein affects the reaction [Acetylcysteine results in increased apoptotic process], in HeLa Cells (PMID 19722195)
- GLRX affects the reaction [Oxygen deficiency affects the reaction [Acetylcysteine results in increased apoptotic process]], in Cell Line, Tumor, Pancreas (PMID 17468103)
- [Glucose deficiency co-treated with Acetylcysteine] results in increased apoptotic process, in Lung, Cell Line, Tumor (PMID 17309078)
- Oxygen deficiency affects the reaction [Acetylcysteine results in increased apoptotic process], in Cell Line, Tumor, Pancreas (PMID 17468103)
- Quercetin promotes the reaction [Acetylcysteine inhibits the reaction [Lipopolysaccharides results in increased apoptotic process]], in Chondrocytes, Cell Line, Transformed (PMID 34791735)
- Acetylcysteine inhibits the reaction [4-methoxy-2,2,6,6-tetramethylpiperidinyl-1-oxy results in decreased ATP biosynthetic process], in Hep G2 Cells (PMID 28993908)
- Acetylcysteine inhibits the reaction [plumbagin results in decreased ATP biosynthetic process], in Breast, Cell Line, Tumor (PMID 31276663)
- Acetylcysteine affects ATP metabolic process, in Kidney Tubules, Proximal, Cell Line, Transformed (PMID 35413622)
- [Acetylcysteine affects ATP metabolic process] which results in increased abundance of Adenosine Triphosphate, in Kidney Tubules, Proximal, Cell Line, Transformed (PMID 35413622)
- Acetylcysteine inhibits the reaction [[[Cadmium Chloride results in increased abundance of Cadmium] which affects ATP metabolic process] which results in decreased abundance of Adenosine Triphosphate], in Kidney Tubules, Proximal, Cell Line, Transformed (PMID 35413622)
